Focal adhesion (SBML model, repository biomodels-net/path2models)

Organism: Homo sapiens
Annotated as: KEGG hsa04510, GO:0005925

Model of “Focal adhesion” in “Homo sapiens (human)”
Cell-matrix adhesions play essential roles in important biological processes including cell motility, cell proliferation, cell differentiation, regulation of gene expression and cell survival. At the cell-extracellular matrix contact points, specialized structures are formed and termed focal adhesions, where bundles of actin filaments are anchored to transmembrane receptors of the integrin family through a multi-molecular complex of junctional plaque proteins. Some of the constituents of focal adhesions participate in the structural link between membrane receptors and the actin cytoskeleton, while others are signalling molecules, including different protein kinases and phosphatases, their substrates, and various adapter proteins. Integrin signaling is dependent upon the non-receptor tyrosine kinase activities of the FAK and src proteins as well as the adaptor protein functions of FAK, src and Shc to initiate downstream signaling events. These signalling events culminate in reorganization of the actin cytoskeleton; a prerequisite for changes in cell shape and motility, and gene expression. Similar morphological alterations and modulation of gene expression are initiated by the binding of growth factors to their respective receptors, emphasizing the considerable crosstalk between adhesion- and growth factor-mediated signalling.
Original Entry
KGML comment: “Creation date: Oct 19, 2010 14:12:04 +0900 (JST)”
KGML version was: 0.71

Compartments: Focal adhesion (size 1)

Species
- ECM-receptor interaction: symbol qual_ECMreceptor_interaction; KEGG hsa04512; GO:0005201. Original Kegg Entry ECM-receptor interaction - Homo sapiens (human)
- Cytokine-cytokine receptor interaction: symbol qual_Cytokinecytokine_receptor_interaction; KEGG hsa04060. Original Kegg Entry Cytokine-cytokine receptor interaction - Homo sapiens (human)
- Phosphatidylinositol signaling system: symbol qual_Phosphatidylinositol_signaling_system; KEGG hsa04070. Original Kegg Entry Phosphatidylinositol signaling system - Homo sapiens (human)
- MAPK signaling pathway: symbol qual_MAPK_signaling_pathway; KEGG hsa04010. Original Kegg Entry MAPK signaling pathway - Homo sapiens (human)
- ITGB: symbol qual_ITGB; KEGG hsa:3688; KEGG hsa:3690; KEGG hsa:3691; KEGG hsa:3693; KEGG hsa:3694; KEGG hsa:3695; KEGG hsa:3696; GeneID 3688. Original Kegg Entry Description for “ITGB1, CD29, FNRB, GPIIA, MDF2, MSK12, VLA-BETA, VLAB”: integrin, beta 1 (fibronectin receptor, beta polypeptide, antigen CD29 includes MDF2, MSK12) Description for “ITGB3, BDPLT2, CD61, GP3A, GPIIIa, GT”: integrin, beta 3 (platelet glycoprotein IIIa, antigen CD61) Description for “ITGB4, CD104”: integrin, beta 4 Description for “ITGB5, FLJ26658”: integrin, beta 5 Description for “ITGB6”: integrin, beta 6 Description for “ITGB7”: integrin, beta 7 Description for “ITGB8”: integrin, beta 8
- ITGA: symbol qual_ITGA; KEGG hsa:22801; KEGG hsa:3655; KEGG hsa:3672; KEGG hsa:3673; KEGG hsa:3674; KEGG hsa:3675; KEGG hsa:3676; KEGG hsa:3678. Original Kegg Entry Description for “ITGA11, HsT18964”: integrin, alpha 11 Description for “ITGA6, CD49f, DKFZp686J01244, FLJ18737, ITGA6B, VLA-6”: integrin, alpha 6 Description for “ITGA1, CD49a, VLA1”: integrin, alpha 1 Description for “ITGA2, BDPLT9, BR, CD49B, GPIa, VLA-2, VLAA2”: integrin, alpha 2 (CD49B, alpha 2 subunit of VLA-2 receptor) Description for “ITGA2B, BDPLT2, CD41, CD41B, GP2B, GPIIb, GT, GTA, HPA3”: integrin, alpha 2b (platelet glycoprotein IIb of IIb/IIIa complex, antigen CD41) Description for “ITGA3, CD49C, FLJ34631, FLJ34704, GAP-B3, GAPB3, MSK18, VCA-2, VL3A, VLA3a”: int
- FLN: symbol qual_FLN; KEGG hsa:2316; KEGG hsa:2317; KEGG hsa:2318; GeneID 2316; GeneID 2317; GeneID 2318; OMIM:300017; OMIM:603381. Original Kegg Entry Description for “FLNA, ABP-280, ABPX, CVD1, DKFZp434P031, FLJ43642, FLN, FLN-A, FLN1, FMD, MNS, NHBP, OPD, OPD1, OPD2, XLVD, XMVD”: filamin A, alpha Description for “FLNB, ABP-278, ABP-280, AOI, DKFZp686A1668, DKFZp686O033, FH1, FLN-B, FLN1L, LRS1, SCT, TABP, TAP”: filamin B, beta Description for “FLNC, ABP-280, ABP280A, ABPA, ABPL, FLJ10186, FLN2, MFM5, MPD4”: filamin C, gamma
- CDC42: symbol qual_CDC42; KEGG hsa:998; GeneID 998; OMIM:116952; Ensembl ENSG00000070831; UniProt P60953 CDC42; hgnc HGNC:1736. Original Kegg Entry Description for “CDC42, CDC42Hs, G25K”: cell division cycle 42 (GTP binding protein, 25kDa)
- Phosphatidylinositol-3,4,5-trisphosphate: symbol qual_Phosphatidylinositol345trisphosphate; KEGG C05981; CHEBI:16618. Original Kegg Entry 1,2-Diacyl-sn-glycero-3-phospho-(1'-myo-inositol-3',4',5'-bisphosphate) All given names: Phosphatidylinositol-3,4,5-trisphosphate 1-Phosphatidyl-1D-myo-inositol 3,4,5-trisphosphate 1,2-Diacyl-sn-glycero-3-phospho-(1'-myo-inositol-3',4',5'-bisphosphate) Formula: C11H20O22P4R2
- Phosphatidylinositol-4,5-bisphosphate: symbol qual_Phosphatidylinositol45bisphosphate; KEGG C04637; CHEBI:18348. Original Kegg Entry 1,2-Diacyl-sn-glycero-3-phospho-(1'-myo-inositol-4',5'-bisphosphate) All given names: 1-Phosphatidyl-D-myo-inositol 4,5-bisphosphate 1-Phosphatidyl-1D-myo-inositol 4,5-bisphosphate Phosphatidyl-myo-inositol 4,5-bisphosphate Phosphatidylinositol-4,5-bisphosphate 1,2-Diacyl-sn-glycero-3-phospho-(1'-myo-inositol-4',5'-bisphosphate) Formula: C11H19O19P3R2
- MYLK: symbol qual_MYLK; KEGG hsa:4638; KEGG hsa:85366; KEGG hsa:91807; GeneID 4638; GeneID 85366; GeneID 91807; OMIM:600922; OMIM:606566. Original Kegg Entry Description for “MYLK, AAT7, DKFZp686I10125, FLJ12216, KRP, MLCK, MLCK1, MLCK108, MLCK210, MSTP083, MYLK1, smMLCK”: myosin light chain kinase Description for “MYLK2, KMLC, MLCK, MLCK2, skMLCK”: myosin light chain kinase 2 (EC:2.7.11.18) Description for “MYLK3, MGC126319, MGC126320, MLCK, MLCK2, caMLCK”: myosin light chain kinase 3 (EC:2.7.11.18)
- MYL: symbol qual_MYL; KEGG hsa:103910; KEGG hsa:10398; KEGG hsa:10627; KEGG hsa:29895; KEGG hsa:4633; KEGG hsa:4636; KEGG hsa:58498; KEGG hsa:93408. Original Kegg Entry Description for “MYL12B, MLC-B, MRLC2”: myosin, light chain 12B, regulatory Description for “MYL9, LC20, MGC3505, MLC-2C, MLC2, MRLC1, MYRL2”: myosin, light chain 9, regulatory Description for “MYL12A, MLCB, MRCL3, MRLC3, MYL2B”: myosin, light chain 12A, regulatory, non-sarcomeric Description for “MYLPF, DKFZp779C0757, HUMMLC2B, MGC13450, MRLC2, MYL11”: myosin light chain, phosphorylatable, fast skeletal muscle Description for “MYL2, CMH10, DKFZp779C0562, MLC2”: myosin, light chain 2, regulatory, cardiac, slow Description for “MYL5”: myosin, light chain 5, regulatory Descri
- DIAPH1: symbol qual_DIAPH1; KEGG hsa:1729; GeneID 1729; OMIM:602121; Ensembl ENSG00000131504; UniProt O60610 DIAPH1; UniProt E9PEZ2 DIAPH1; UniProt Q17RN4 DIAPH1; UniProt Q6URC4. Original Kegg Entry Description for “DIAPH1, DFNA1, DIA1, DRF1, FLJ25265, LFHL1, hDIA1”: diaphanous homolog 1 (Drosophila)
- PPP1: symbol qual_PPP1; KEGG hsa:4659; KEGG hsa:5499; KEGG hsa:5500; KEGG hsa:5501; GeneID 4659; GeneID 5499; GeneID 5500; GeneID 5501. Original Kegg Entry Description for “PPP1R12A, M130, MBS, MGC133042, MYPT1”: protein phosphatase 1, regulatory subunit 12A Description for “PPP1CA, MGC15877, MGC1674, PP-1A, PP1alpha, PPP1A”: protein phosphatase 1, catalytic subunit, alpha isozyme (EC:3.1.3.16) Description for “PPP1CB, MGC3672, PP-1B, PP1beta, PPP1CD”: protein phosphatase 1, catalytic subunit, beta isozyme (EC:3.1.3.16 3.1.3.53) Description for “PPP1CC, PP-1G, PPP1G”: protein phosphatase 1, catalytic subunit, gamma isozyme (EC:3.1.3.16)
- ROCK: symbol qual_ROCK; KEGG hsa:6093; KEGG hsa:9475; GeneID 6093; GeneID 9475; OMIM:601702; OMIM:604002; Ensembl ENSG00000067900; Ensembl ENSG00000134318. Original Kegg Entry Description for “ROCK1, MGC131603, MGC43611, P160ROCK, PRO0435, ROCK-I”: Rho-associated, coiled-coil containing protein kinase 1 (EC:2.7.11.1) Description for “ROCK2, KIAA0619, ROCK-II”: Rho-associated, coiled-coil containing protein kinase 2 (EC:2.7.11.1)
- AKT: symbol qual_AKT; KEGG hsa:10000; KEGG hsa:207; KEGG hsa:208; GeneID 10000; GeneID 207; GeneID 208; OMIM:611223; OMIM:164730. Original Kegg Entry Description for “AKT3, DKFZp434N0250, PKB-GAMMA, PKBG, PRKBG, RAC-PK-gamma, RAC-gamma, STK-2”: v-akt murine thymoma viral oncogene homolog 3 (protein kinase B, gamma) (EC:2.7.11.1) Description for “AKT1, AKT, MGC99656, PKB, PKB-ALPHA, PRKBA, RAC, RAC-ALPHA”: v-akt murine thymoma viral oncogene homolog 1 Description for “AKT2, PKBB, PKBBETA, PRKBB, RAC-BETA”: v-akt murine thymoma viral oncogene homolog 2
- PDPK1: symbol qual_PDPK1; KEGG hsa:5170; GeneID 5170; OMIM:605213; Ensembl ENSG00000140992; UniProt O15530 PDPK1; hgnc HGNC:8816; EC 2.7.11.1. Original Kegg Entry Description for “PDPK1, MGC20087, MGC35290, PDK1, PRO0461”: 3-phosphoinositide dependent protein kinase-1 (EC:2.7.11.1)
- PARV: symbol qual_PARV; KEGG hsa:29780; KEGG hsa:55742; KEGG hsa:64098; GeneID 29780; GeneID 55742; GeneID 64098; OMIM:608121; OMIM:608120. Original Kegg Entry Description for “PARVB, CGI-56, FLJ17029”: parvin, beta Description for “PARVA, CH-ILKBP, FLJ10793, FLJ12254, FLJ25106, FLJ46049, MXRA2”: parvin, alpha Description for “PARVG”: parvin, gamma
- ILK: symbol qual_ILK; KEGG hsa:3611; GeneID 3611; OMIM:602366; Ensembl ENSG00000166333; UniProt Q13418 ILK; hgnc HGNC:6040; EC 2.7.11.1. Original Kegg Entry Description for “ILK, DKFZp686F1765, ILK-2, P59”: integrin-linked kinase (EC:2.7.11.1)
- VCL: symbol qual_VCL; KEGG hsa:7414; GeneID 7414; OMIM:193065; Ensembl ENSG00000035403; UniProt P18206 VCL; UniProt B3KXA2; hgnc HGNC:12665. Original Kegg Entry Description for “VCL, CMD1W, CMH15, MVCL”: vinculin
- VASP: symbol qual_VASP; KEGG hsa:7408; GeneID 7408; OMIM:601703; Ensembl ENSG00000125753; UniProt P50552 VASP; hgnc HGNC:12652. Original Kegg Entry Description for “VASP”: vasodilator-stimulated phosphoprotein
- PTEN: symbol qual_PTEN; KEGG hsa:5728; GeneID 5728; OMIM:601728; Ensembl ENSG00000171862; UniProt P60484 PTEN; UniProt F6KD01; hgnc HGNC:9588; EC 3.1.3.67. Original Kegg Entry Description for “PTEN, 10q23del, BZS, DEC, GLM2, MGC11227, MHAM, MMAC1, PTEN1, TEP1”: phosphatase and tensin homolog
- PIK3: symbol qual_PIK3; KEGG hsa:23533; KEGG hsa:5290; KEGG hsa:5291; KEGG hsa:5293; KEGG hsa:5294; KEGG hsa:5295; KEGG hsa:5296; KEGG hsa:8503. Original Kegg Entry Description for “PIK3R5, F730038I15Rik, FLJ26116, FOAP-2, P101-PI3K, p101”: phosphoinositide-3-kinase, regulatory subunit 5 Description for “PIK3CA, MGC142161, MGC142163, PI3K, p110-alpha”: phosphoinositide-3-kinase, catalytic, alpha polypeptide Description for “PIK3CB, DKFZp779K1237, MGC133043, P110BETA, PI3K, PI3KBETA, PIK3C1”: phosphoinositide-3-kinase, catalytic, beta polypeptide (EC:2.7.1.153) Description for “PIK3CD, P110DELTA, PI3K, p110D”: phosphoinositide-3-kinase, catalytic, delta polypeptide (EC:2.7.1.153) Description for “PIK3CG, PI3CG, PI3K, PI3Kgamma, PIK3”: p
- TLN: symbol qual_TLN; KEGG hsa:7094; KEGG hsa:83660; GeneID 7094; GeneID 83660; OMIM:186745; OMIM:607349; Ensembl ENSG00000137076; Ensembl ENSG00000171914. Original Kegg Entry Description for “TLN1, ILWEQ, KIAA1027, TLN”: talin 1 Description for “TLN2, DKFZp451B1011, DKFZp686I0976, DKFZp686K0979, ILWEQ, KIAA0320”: talin 2
- ZYX: symbol qual_ZYX; KEGG hsa:7791; GeneID 7791; OMIM:602002; Ensembl ENSG00000159840; UniProt Q15942 ZYX; UniProt Q96AF9; hgnc HGNC:13200. Original Kegg Entry Description for “ZYX, ESP-2, HED-2”: zyxin
- PIP5K1C: symbol qual_PIP5K1C; KEGG hsa:23396; GeneID 23396; OMIM:606102; Ensembl ENSG00000186111; UniProt O60331 PIP5K1C; UniProt F5H0R5; hgnc HGNC:8996; EC 2.7.1.68. Original Kegg Entry Description for “PIP5K1C, KIAA0589, LCCS3, PIP5K-GAMMA, PIP5Kgamma, PIPKIg_v4”: phosphatidylinositol-4-phosphate 5-kinase, type I, gamma (EC:2.7.1.68)
- ACTN: symbol qual_ACTN; KEGG hsa:81; KEGG hsa:87; KEGG hsa:88; KEGG hsa:89; GeneID 81; GeneID 87; GeneID 88; GeneID 89. Original Kegg Entry Description for “ACTN4, ACTININ-4, DKFZp686K23158, FSGS, FSGS1”: actinin, alpha 4 Description for “ACTN1, FLJ40884, FLJ54432”: actinin, alpha 1 Description for “ACTN2, CMD1AA”: actinin, alpha 2 Description for “ACTN3, MGC117002, MGC117005”: actinin, alpha 3
- PTK2: symbol qual_PTK2; KEGG hsa:5747; GeneID 5747; OMIM:600758; Ensembl ENSG00000169398; UniProt Q05397 PTK2; UniProt B4E2N6 PTK2; UniProt Q59GM6; UniProt Q658W2. Original Kegg Entry Description for “PTK2, FADK, FAK, FAK1, FRNK, PPP1R71, pp125FAK”: PTK2 protein tyrosine kinase 2
- CAPN2: symbol qual_CAPN2; KEGG hsa:824; GeneID 824; OMIM:114230; Ensembl ENSG00000162909; UniProt P17655 CAPN2; UniProt B4DN77; UniProt B7ZA96 CAPN2; UniProt Q59EF6. Original Kegg Entry Description for “CAPN2, CANP2, CANPL2, CANPml, FLJ39928, mCANP”: calpain 2, (m/II) large subunit (EC:3.4.22.53)
- PXN: symbol qual_PXN; KEGG hsa:5829; GeneID 5829; OMIM:602505; Ensembl ENSG00000089159; UniProt P49023 PXN; hgnc HGNC:9718. Original Kegg Entry Description for “PXN, FLJ16691”: paxillin
- ARHGAP: symbol qual_ARHGAP; KEGG hsa:2909; KEGG hsa:394; GeneID 2909; GeneID 394; OMIM:605277; OMIM:602680; Ensembl ENSG00000160007; Ensembl ENSG00000100852. Original Kegg Entry Description for “ARHGAP35, GRF-1, GRLF1, KIAA1722, MGC10745, P190-A, P190A, p190ARhoGAP, p190RhoGAP”: Rho GTPase activating protein 35 Description for “ARHGAP5, GFI2, RhoGAP5, p190-B, p190BRhoGAP”: Rho GTPase activating protein 5
- PRKC: symbol qual_PRKC; KEGG hsa:5578; KEGG hsa:5579; KEGG hsa:5582; GeneID 5578; GeneID 5579; GeneID 5582; OMIM:176960; OMIM:176970. Original Kegg Entry Description for “PRKCA, AAG6, MGC129900, MGC129901, PKC-alpha, PKCA, PRKACA”: protein kinase C, alpha Description for “PRKCB, MGC41878, PKC-beta, PKCB, PRKCB1, PRKCB2”: protein kinase C, beta Description for “PRKCG, MGC57564, PKC-gamma, PKCC, PKCG, SCA14”: protein kinase C, gamma (EC:2.7.11.13)
- SRC: symbol qual_SRC; KEGG hsa:6714; GeneID 6714; OMIM:190090; Ensembl ENSG00000197122; UniProt P12931 SRC; hgnc HGNC:11283; EC 2.7.10.2. Original Kegg Entry Description for “SRC, ASV, SRC1, c-SRC, p60-Src”: v-src sarcoma (Schmidt-Ruppin A-2) viral oncogene homolog (avian)
- FYN: symbol qual_FYN; KEGG hsa:2534; GeneID 2534; OMIM:137025; Ensembl ENSG00000010810; UniProt P06241 FYN; UniProt E1P556; hgnc HGNC:4037; EC 2.7.10.2. Original Kegg Entry Description for “FYN, MGC45350, SLK, SYN, p59-FYN”: FYN oncogene related to SRC, FGR, YES (EC:2.7.10.2)
- RHOA: symbol qual_RHOA; KEGG hsa:387; GeneID 387; OMIM:165390; Ensembl ENSG00000067560; UniProt P61586 RHOA; UniProt Q9BVT0; hgnc HGNC:667. Original Kegg Entry Description for “RHOA, ARH12, ARHA, RHO12, RHOH12”: ras homolog gene family, member A
- RASGRF1: symbol qual_RASGRF1; KEGG hsa:5923; GeneID 5923; OMIM:606600; Ensembl ENSG00000058335; UniProt Q13972 RASGRF1; UniProt F8VPA5 RASGRF1; UniProt Q8IUU5; UniProt A8K270. Original Kegg Entry Description for “RASGRF1, CDC25, CDC25L, GNRP, GRF1, GRF55, H-GRF55, PP13187, ras-GRF1”: Ras protein-specific guanine nucleotide-releasing factor 1
- IBSP: symbol qual_IBSP; KEGG hsa:10319; KEGG hsa:1101; KEGG hsa:1277; KEGG hsa:1278; KEGG hsa:1280; KEGG hsa:1281; KEGG hsa:1282; KEGG hsa:1284. Original Kegg Entry Description for “LAMC3, DKFZp434E202, OCCM”: laminin, gamma 3 Description for “CHAD, SLRR4A”: chondroadherin Description for “COL1A1, OI4”: collagen, type I, alpha 1 Description for “COL1A2, OI4”: collagen, type I, alpha 2 Description for “COL2A1, ANFH, AOM, COL11A3, MGC131516, SEDC”: collagen, type II, alpha 1 Description for “COL3A1, EDS4A, FLJ34534”: collagen, type III, alpha 1 Description for “COL4A1, arresten”: collagen, type IV, alpha 1 Description for “COL4A2, DKFZp686I14213, FLJ22259”: collagen, type IV, alpha 2 Description for “COL4A4, CA44”: collagen, type IV, alp
- CAV: symbol qual_CAV; KEGG hsa:857; KEGG hsa:858; KEGG hsa:859; GeneID 857; GeneID 858; GeneID 859; OMIM:601047; OMIM:601048. Original Kegg Entry Description for “CAV1, BSCL3, CGL3, MSTP085, VIP21, CAV”: caveolin 1, caveolae protein, 22kDa Description for “CAV2, CAV, MGC12294”: caveolin 2 Description for “CAV3, LGMD1C, LQT9, MGC126100, MGC126101, MGC126129, VIP-21, VIP21”: caveolin 3
- Regulation of actin cytoskeleton: symbol qual_Regulation_of_actin_cytoskeleton; KEGG hsa04810; GO:0030036. Original Kegg Entry Regulation of actin cytoskeleton - Homo sapiens (human)
- Apoptosis: symbol qual_Apoptosis; KEGG hsa04210; GO:0006915. Original Kegg Entry Apoptosis - Homo sapiens (human)
- Wnt signaling pathway: symbol qual_Wnt_signaling_pathway; KEGG hsa04310; GO:0016055. Original Kegg Entry Wnt signaling pathway - Homo sapiens (human)
- Cell cycle: symbol qual_Cell_cycle; KEGG hsa04110; GO:0000278. Original Kegg Entry Cell cycle - Homo sapiens (human)
- XIAP: symbol qual_XIAP; KEGG hsa:329; KEGG hsa:330; KEGG hsa:331; GeneID 329; GeneID 330; GeneID 331; OMIM:601712; OMIM:601721. Original Kegg Entry Description for “BIRC2, API1, HIAP2, Hiap-2, MIHB, RNF48, c-IAP1, cIAP1”: baculoviral IAP repeat containing 2 Description for “BIRC3, AIP1, API2, CIAP2, HAIP1, HIAP1, MALT2, MIHC, RNF49, c-IAP2”: baculoviral IAP repeat containing 3 Description for “XIAP, API3, BIRC4, FLJ26913, IAP-3, ILP1, MIHA, XLP2, hIAP-3, hIAP3”: X-linked inhibitor of apoptosis
- BAD: symbol qual_BAD; KEGG hsa:572; GeneID 572; OMIM:603167; Ensembl ENSG00000002330; UniProt Q92934 BAD; UniProt Q6FH21 BAD; hgnc HGNC:936. Original Kegg Entry Description for “BAD, BBC2, BCL2L8”: BCL2-associated agonist of cell death
- BCL2: symbol qual_BCL2; KEGG hsa:596; GeneID 596; OMIM:151430; Ensembl ENSG00000171791; UniProt P10415 BCL2; UniProt C9JHD5 BCL2; hgnc HGNC:990. Original Kegg Entry Description for “BCL2, Bcl-2, PPP1R50”: B-cell CLL/lymphoma 2
- ELK1: symbol qual_ELK1; KEGG hsa:2002; GeneID 2002; OMIM:311040; Ensembl ENSG00000126767; UniProt P19419 ELK1; hgnc HGNC:3321. Original Kegg Entry Description for “ELK1”: ELK1, member of ETS oncogene family
- MAPK: symbol qual_MAPK; KEGG hsa:5594; KEGG hsa:5595; GeneID 5594; GeneID 5595; OMIM:176948; OMIM:601795; Ensembl ENSG00000100030; Ensembl ENSG00000102882. Original Kegg Entry Description for “MAPK1, ERK, ERK2, ERT1, MAPK2, P42MAPK, PRKM1, PRKM2, p38, p40, p41, p41mapk”: mitogen-activated protein kinase 1 Description for “MAPK3, ERK-1, ERK1, ERT2, HS44KDAP, HUMKER1A, MGC20180, P44ERK1, P44MAPK, PRKM3, p44-ERK1, p44-MAPK”: mitogen-activated protein kinase 3
- CCND: symbol qual_CCND; KEGG hsa:595; KEGG hsa:894; KEGG hsa:896; GeneID 595; GeneID 894; GeneID 896; OMIM:168461; OMIM:123833. Original Kegg Entry Description for “CCND1, BCL1, D11S287E, PRAD1, U21B31”: cyclin D1 Description for “CCND2, KIAK0002, MGC102758”: cyclin D2 Description for “CCND3”: cyclin D3
- MAP2K1: symbol qual_MAP2K1; KEGG hsa:5604; GeneID 5604; OMIM:176872; Ensembl ENSG00000169032; UniProt Q02750 MAP2K1; UniProt A4QPA9; hgnc HGNC:6840; EC 2.7.12.2. Original Kegg Entry Description for “MAP2K1, MAPKK1, MEK1, MKK1, PRKMK1”: mitogen-activated protein kinase kinase 1 (EC:2.7.12.2)
- BRAF: symbol qual_BRAF; KEGG hsa:673; GeneID 673; OMIM:164757; Ensembl ENSG00000157764; UniProt P15056 BRAF; hgnc HGNC:1097; EC 2.7.11.1. Original Kegg Entry Description for “BRAF, B-RAF1, BRAF1, FLJ95109, MGC126806, MGC138284, NS7, RAFB1”: v-raf murine sarcoma viral oncogene homolog B1 (EC:2.7.11.1)
- RAF1: symbol qual_RAF1; KEGG hsa:5894; GeneID 5894; OMIM:164760; Ensembl ENSG00000132155; UniProt P04049 RAF1; hgnc HGNC:9829; EC 2.7.11.1. Original Kegg Entry Description for “RAF1, CRAF, NS5, Raf-1, c-Raf”: v-raf-1 murine leukemia viral oncogene homolog 1
- HRAS: symbol qual_HRAS; KEGG hsa:3265; GeneID 3265; OMIM:190020; Ensembl ENSG00000174775; UniProt P01112 HRAS; hgnc HGNC:5173. Original Kegg Entry Description for “HRAS, C-BAS/HAS, C-H-RAS, C-HA-RAS1, CTLO, H-RASIDX, HAMSV, HRAS1, K-RAS, N-RAS, RASH1”: v-Ha-ras Harvey rat sarcoma viral oncogene homolog
- SOS: symbol qual_SOS; KEGG hsa:6654; KEGG hsa:6655; GeneID 6654; GeneID 6655; OMIM:182530; OMIM:601247; Ensembl ENSG00000115904; Ensembl ENSG00000100485. Original Kegg Entry Description for “SOS1, GF1, GGF1, GINGF, HGF, NS4”: son of sevenless homolog 1 (Drosophila) Description for “SOS2, FLJ25596”: son of sevenless homolog 2 (Drosophila)
- GRB2: symbol qual_GRB2; KEGG hsa:2885; GeneID 2885; OMIM:108355; Ensembl ENSG00000177885; UniProt P62993 GRB2; UniProt B0LPF3; hgnc HGNC:4566. Original Kegg Entry Description for “GRB2, ASH, EGFRBP-GRB2, Grb3-3, MST084, MSTP084, NCKAP2”: growth factor receptor-bound protein 2
- EGFR: symbol qual_EGFR; KEGG hsa:1956; KEGG hsa:2064; KEGG hsa:2321; KEGG hsa:2324; KEGG hsa:3480; KEGG hsa:3791; KEGG hsa:4233; KEGG hsa:5156. Original Kegg Entry Description for “EGFR, ERBB, ERBB1, HER1, PIG61, mENA”: epidermal growth factor receptor Description for “ERBB2, CD340, HER-2, HER-2/neu, HER2, MLN_19, NEU, NGL, TKR1”: v-erb-b2 erythroblastic leukemia viral oncogene homolog 2, neuro/glioblastoma derived oncogene homolog (avian) Description for “FLT1, FLT, VEGFR1”: fms-related tyrosine kinase 1 (vascular endothelial growth factor/vascular permeability factor receptor) Description for “FLT4, FLT41, LMPH1A, PCL, VEGFR3”: fms-related tyrosine kinase 4 Description for “IGF1R, CD221, IGFIR, IGFR, JTK13, MGC142170, MGC142172, MGC
- VEGFB: symbol qual_VEGFB; KEGG hsa:1950; KEGG hsa:2277; KEGG hsa:3082; KEGG hsa:3479; KEGG hsa:5154; KEGG hsa:5155; KEGG hsa:5228; KEGG hsa:56034. Original Kegg Entry Description for “EGF, HOMG4, URG”: epidermal growth factor Description for “FIGF, VEGF-D, VEGFD”: c-fos induced growth factor (vascular endothelial growth factor D) Description for “HGF, DFNB39, F-TCF, HGFB, HPTA, SF”: hepatocyte growth factor (hepapoietin A; scatter factor) Description for “IGF1, IGF-I, IGF1A, IGFI”: insulin-like growth factor 1 (somatomedin C) Description for “PDGFA, PDGF-A, PDGF1”: platelet-derived growth factor alpha polypeptide Description for “PDGFB, FLJ12858, PDGF2, SIS, SSV, c-sis”: platelet-derived growth factor beta polypeptide Description for “PG
- SHC: symbol qual_SHC; KEGG hsa:25759; KEGG hsa:399694; KEGG hsa:53358; KEGG hsa:6464; GeneID 25759; GeneID 399694; GeneID 53358; GeneID 6464. Original Kegg Entry Description for “SHC2, SCK, SHCB, SLI”: SHC (Src homology 2 domain containing) transforming protein 2 Description for “SHC4, MGC34023, RaLP, SHCD”: SHC (Src homology 2 domain containing) family, member 4 Description for “SHC3, DKFZp686H1544, FLJ45325, N-Shc, NSHC, RAI, SHCC”: SHC (Src homology 2 domain containing) transforming protein 3 Description for “SHC1, FLJ26504, SHC, SHCA”: SHC (Src homology 2 domain containing) transforming protein 1
- BCAR1: symbol qual_BCAR1; KEGG hsa:9564; GeneID 9564; OMIM:602941; Ensembl ENSG00000050820; UniProt P56945 BCAR1; UniProt B4DEV4 BCAR1; UniProt B4DIW5 BCAR1; UniProt E9PCL5 BCAR1. Original Kegg Entry Description for “BCAR1, CAS, CAS1, CASS1, CRKAS, FLJ12176, FLJ45059, P130Cas”: breast cancer anti-estrogen resistance 1
- CRK: symbol qual_CRK; KEGG hsa:1398; KEGG hsa:1399; GeneID 1398; GeneID 1399; OMIM:164762; OMIM:602007; Ensembl ENSG00000167193; Ensembl ENSG00000099942. Original Kegg Entry Description for “CRK, CRKII”: v-crk sarcoma virus CT10 oncogene homolog (avian) Description for “CRKL”: v-crk sarcoma virus CT10 oncogene homolog (avian)-like
- RAPGEF1: symbol qual_RAPGEF1; KEGG hsa:2889; GeneID 2889; OMIM:600303; Ensembl ENSG00000107263; UniProt Q13905 RAPGEF1; hgnc HGNC:4568. Original Kegg Entry Description for “RAPGEF1, C3G, DKFZp781P1719, GRF2”: Rap guanine nucleotide exchange factor (GEF) 1
- RAP1: symbol qual_RAP1; KEGG hsa:5906; KEGG hsa:5908; GeneID 5906; GeneID 5908; OMIM:179520; OMIM:179530; Ensembl ENSG00000116473; Ensembl ENSG00000127314. Original Kegg Entry Description for “RAP1A, KREV-1, KREV1, RAP1, SMGP21”: RAP1A, member of RAS oncogene family Description for “RAP1B, DKFZp586H0723, FLJ18601, K-REV, RAL1B”: RAP1B, member of RAS oncogene family
- DOCK1: symbol qual_DOCK1; KEGG hsa:1793; GeneID 1793; OMIM:601403; Ensembl ENSG00000150760; UniProt Q14185 DOCK1; hgnc HGNC:2987. Original Kegg Entry Description for “DOCK1, DOCK180, ced5”: dedicator of cytokinesis 1
- MAPK: symbol qual_MAPK_1; KEGG hsa:5599; KEGG hsa:5601; KEGG hsa:5602; GeneID 5599; GeneID 5601; GeneID 5602; OMIM:601158; OMIM:602896. Original Kegg Entry Description for “MAPK8, JNK, JNK1, JNK1A2, JNK21B1/2, PRKM8, SAPK1”: mitogen-activated protein kinase 8 Description for “MAPK9, JNK-55, JNK2, JNK2A, JNK2ALPHA, JNK2B, JNK2BETA, PRKM9, SAPK, p54a, p54aSAPK”: mitogen-activated protein kinase 9 (EC:2.7.11.24) Description for “MAPK10, FLJ12099, FLJ33785, JNK3, JNK3A, MGC50974, PRKM10, p493F12, p54bSAPK”: mitogen-activated protein kinase 10 (EC:2.7.11.24)
- JUN: symbol qual_JUN; KEGG hsa:3725; GeneID 3725; OMIM:165160; Ensembl ENSG00000177606; UniProt P05412 JUN; hgnc HGNC:6204. Original Kegg Entry Description for “JUN, AP-1, AP1, c-Jun”: jun proto-oncogene
- PAK: symbol qual_PAK; KEGG hsa:10298; KEGG hsa:5058; KEGG hsa:5062; KEGG hsa:5063; KEGG hsa:56924; KEGG hsa:57144; GeneID 10298; GeneID 5058. Original Kegg Entry Description for “PAK4”: p21 protein (Cdc42/Rac)-activated kinase 4 (EC:2.7.11.1) Description for “PAK1, MGC130000, MGC130001, PAKalpha”: p21 protein (Cdc42/Rac)-activated kinase 1 (EC:2.7.11.1) Description for “PAK2, PAK65, PAKgamma”: p21 protein (Cdc42/Rac)-activated kinase 2 (EC:2.7.11.1) Description for “PAK3, CDKN1A, MRX30, MRX47, OPHN3, PAK3beta, bPAK, hPAK3”: p21 protein (Cdc42/Rac)-activated kinase 3 (EC:2.7.11.1) Description for “PAK6, PAK5”: p21 protein (Cdc42/Rac)-activated kinase 6 (EC:2.7.11.1) Description for “PAK7, KIAA1264, MGC26232, PAK5”: p21 protein (Cdc42
- RAC: symbol qual_RAC; KEGG hsa:5879; KEGG hsa:5880; KEGG hsa:5881; GeneID 5879; GeneID 5880; GeneID 5881; OMIM:602048; OMIM:602049. Original Kegg Entry Description for “RAC1, MGC111543, Rac-1, TC-25, p21-Rac1”: ras-related C3 botulinum toxin substrate 1 (rho family, small GTP binding protein Rac1) Description for “RAC2, EN-7, Gx, HSPC022”: ras-related C3 botulinum toxin substrate 2 (rho family, small GTP binding protein Rac2) Description for “RAC3”: ras-related C3 botulinum toxin substrate 3 (rho family, small GTP binding protein Rac3)
- VAV: symbol qual_VAV; KEGG hsa:10451; KEGG hsa:7409; KEGG hsa:7410; GeneID 10451; GeneID 7409; GeneID 7410; OMIM:605541; OMIM:164875. Original Kegg Entry Description for “VAV3, FLJ40431”: vav 3 guanine nucleotide exchange factor Description for “VAV1, VAV”: vav 1 guanine nucleotide exchange factor Description for “VAV2, VAV-2”: vav 2 guanine nucleotide exchange factor
- CTNNB1: symbol qual_CTNNB1; KEGG hsa:1499; GeneID 1499; OMIM:116806; Ensembl ENSG00000168036; UniProt P35222 CTNNB1; hgnc HGNC:2514. Original Kegg Entry Description for “CTNNB1, CTNNB, DKFZp686D02253, FLJ25606, FLJ37923”: catenin (cadherin-associated protein), beta 1, 88kDa
- GSK3B: symbol qual_GSK3B; KEGG hsa:2932; GeneID 2932; OMIM:605004; Ensembl ENSG00000082701; UniProt P49841 GSK3B; UniProt Q6FI27; hgnc HGNC:4617; EC 2.7.11.26. Original Kegg Entry Description for “GSK3B”: glycogen synthase kinase 3 beta
- ACT: symbol qual_ACT; KEGG hsa:60; KEGG hsa:71; GeneID 60; GeneID 71; OMIM:102630; OMIM:102560; Ensembl ENSG00000075624; Ensembl ENSG00000184009. Original Kegg Entry Description for “ACTB, PS1TP5BP1”: actin, beta Description for “ACTG1, ACT, ACTG, DFNA20, DFNA26”: actin, gamma 1
- undefined: symbol qual_undefined; KEGG hsa:3688; KEGG hsa:3690; KEGG hsa:3691; KEGG hsa:3693; KEGG hsa:3694; KEGG hsa:3695; KEGG hsa:3696; KEGG hsa:22801. Original Kegg Entry This species is a group, consisting of 2 components: ITGB ITGA

Logical rules
- VCL: 
   inputs: PIP5K1C (regulates)
- ACT: 
   inputs: PIP5K1C (regulates)
- ILK: 
   inputs: PIK3 (regulates)
- PDPK1: 
   inputs: PIK3 (regulates)
- AKT: 
   inputs: PIK3 (regulates)
- VAV: 
   inputs: PIK3 (regulates)
- undefined: 
   inputs: ACTN (regulates)
- undefined: 
   inputs: FLN (regulates)
- undefined: 
   inputs: TLN (regulates)
- undefined: 
   inputs: PXN (regulates)
- ACTN: 
   inputs: ZYX (regulates)
- ACTN: 
   inputs: VCL (regulates)
- TLN: 
   inputs: VCL (regulates)
- undefined: 
   inputs: VASP (regulates)
- undefined: 
   inputs: PARV (regulates)
- ILK: 
   inputs: PARV (regulates)
- ACT: 
   inputs: ZYX (regulates)
- ACT: 
   inputs: VASP (regulates)
- ACT: 
   inputs: VCL (regulates)
- ACT: 
   inputs: PARV (regulates)
- CAV: 
   inputs: ITGB (regulates)
- PRKC: 
   inputs: ITGB (regulates)
- RHOA: 
   inputs: RASGRF1 (activates)
- DIAPH1: 
   inputs: RHOA (activates)
- ROCK: 
   inputs: RHOA (activates)
- PIP5K1C: 
   inputs: RHOA (activates)
- ACT: 
   inputs: MYL (activates)
- SRC: 
   inputs: ITGB (activates)
- PTK2: 
   inputs: ITGB (activates)
- PIK3: 
   inputs: PTK2 (activates)
- RAC: 
   inputs: VAV (activates)
- PAK: 
   inputs: RAC (activates)
- PAK: 
   inputs: CDC42 (activates)
- FYN: 
   inputs: CAV (activates)
- CRK: 
   inputs: BCAR1 (activates)
- DOCK1: 
   inputs: CRK (activates)
- RAC: 
   inputs: DOCK1 (activates)
- RAPGEF1: 
   inputs: CRK (activates)
- RAP1: 
   inputs: RAPGEF1 (activates)
- MAPK (qual_MAPK_1): 
   inputs: RAP1 (activates)
- BRAF: 
   inputs: RAP1 (activates)
- PXN: 
   inputs: CRK (activates)
- PIK3: 
   inputs: HRAS (activates)
- PTK2: 
   inputs: EGFR (activates)
- PIK3: 
   inputs: EGFR (activates)
- EGFR: 
   inputs: VEGFB (activates)
- SHC: 
   inputs: EGFR (activates)
- GRB2: 
   inputs: SHC (activates)
- SOS: 
   inputs: GRB2 (activates)
- HRAS: 
   inputs: SOS (activates)
- RAF1: 
   inputs: HRAS (activates)
- undefined: 
   inputs: IBSP (activates)
- PXN: 
   inputs: ILK (regulates)
- ARHGAP: 
   inputs: SRC (regulates)
- SRC: 
   inputs: PTK2 (regulates)
- RASGRF1: 
   inputs: PTK2 (regulates)
- MYL: 
   inputs: ROCK (regulates)
- AKT: 
   inputs: PDPK1 (regulates)
- AKT: 
   inputs: ILK (regulates)
- BCAR1: 
   inputs: PTK2 (regulates)
- JUN: 
   inputs: MAPK (qual_MAPK_1) (regulates)
- RAF1: 
   inputs: PAK (regulates)
- MAP2K1: 
   inputs: BRAF (regulates)
- MAP2K1: 
   inputs: RAF1 (regulates)
- MAP2K1: 
   inputs: PAK (regulates)
- MAPK (qual_MAPK): 
   inputs: MAP2K1 (regulates)
- ELK1: 
   inputs: MAPK (qual_MAPK) (regulates)
- BCL2: 
   inputs: MAPK (qual_MAPK) (regulates)
- PPP1: 
   inputs: ROCK (inhibits)
- MYLK: 
   inputs: PAK (inhibits)
- GSK3B: 
   inputs: AKT (inhibits)
- CTNNB1: 
   inputs: GSK3B (inhibits)
- BAD: 
   inputs: MAP2K1 (inhibits)
- BAD: 
   inputs: RAF1 (inhibits)
- MYL: 
   inputs: PPP1 (inhibits)
- MYL: 
   inputs: MYLK (activates)
- SHC: 
   inputs: PTK2 (activates)
- SHC: 
   inputs: FYN (activates)
- PTK2: 
   inputs: PTEN (inhibits)
- CAPN2: 
   inputs: PTK2 (regulates)
- ACT: 
   inputs: PXN (regulates)
- MAPK (qual_MAPK_1): 
   inputs: RAC (regulates)
- CCND: 
   inputs: CTNNB1 (activates)
- CCND: 
   inputs: JUN (activates)
- CCND: 
   inputs: ELK1 (activates)
- XIAP: 
   inputs: ELK1 (activates)
- RHOA: 
   inputs: ARHGAP (inhibits)
- ACT: 
   inputs: DIAPH1 (regulates)
- PTK2: 
   inputs: PRKC (activates)